TMEM220-AS1 (Homo sapiens): relations recorded in Comparative Toxicogenomics Database

TMEM220-AS1 is affected by 17beta-estradiol [PMID 31614463]; 2,2',5,5'-tetrachlorobiphenyl [PMID 36804509]; 4,4'-sulfonyldiphenol [PMID 31601247]; N,N-diethyl-m-toluamide [PMID 28991164]; N-Nitrosopyrrolidine [PMID 32234424]; benzo[a]pyrene [PMID 32234424]; bisphenol F [PMID 31601247]; fipronil [PMID 28991164]; fulvestrant [PMID 31601247].